Organism: Rickettsia akari (strain Hartford)

Sub-pathway: 5-amino-1-(5-phospho-D-ribosyl)imidazole-4-carboxamide from 5-amino-1-(5-phospho-D-ribosyl)imidazole-4-carboxylate
Step 1 of 2: Phosphoribosylaminoimidazole-succinocarboxamide synthase, gene purC (A1C_01630), UniProt A8GML2, EC 6.3.2.6
  5-amino-1-(5-phospho-D-ribosyl)imidazole-4-carboxylate + L-aspartate + ATP = (2S)-2-[5-amino-1-(5-phospho-beta-D-ribosyl)imidazole-4-carboxamido]succinate + ADP + phosphate + 2 H(+) [RHEA:22628]
  Evidence for the pathway: by sequence model

Pathway: IMP biosynthesis via de novo pathway (purine metabolism) in Rickettsia akari (strain Hartford).
